Dyschezia
Organism: Homo sapiens
Source: DisGeNet, disease

Members (5):
1. GCG, GPBAR1, OPRM1, POMC, PON1